2,5-dimethoxy-N-benzylphenethylamine
Cricetulus griseus, Comparative Toxicogenomics Database, MeSH C000612304

2,5-dimethoxy-N-benzylphenethylamine analog results in decreased activity of protein:
- KCNH2 (PMID 30658151)
